# Monoanhydrobacterioruberin <=> Bisanhydrobacterioruberin + H2O
KEGG reaction R12712

## Equation
Monoanhydrobacterioruberin <=> Bisanhydrobacterioruberin + H2O

## Compounds
H2O (C00001, H2O)
Bisanhydrobacterioruberin (C22347, C50H72O2)
Monoanhydrobacterioruberin (C22348, C50H74O3)

## Substrate-product pairs
Bisanhydrobacterioruberin / Monoanhydrobacterioruberin (RC00966)

## Pathways
Carotenoid biosynthesis (map00906)
Metabolic pathways (map01100)
Biosynthesis of secondary metabolites (map01110)

## Modules
Bacterioruberin biosynthesis, archaea, lycopene => bacterioruberin (M01041)

## Enzymes
bisanhydrobacterioruberin hydratase (EC 4.2.1.161)

## Orthologs
bisanhydrobacterioruberin hydratase (cruF, K08977)

## Comment
the second step of two-step reaction (see R12710, R12711+R12712)
